MNXR179388: PyrDH

Reaction: NADH (MNXM10) [side 1] + acetyl-CoA (MNXM1104266) [side 1] + CO2 (MNXM13) [side 2] = pyruvate (MNXM23) [side 2] + CoA (MNXM727276) [side 1] + NAD(+) (MNXM8) [side 1]
Mass and charge balanced. Transport between compartments.
Compounds:
- NADH (MNXM10; chebi:57945), C21H27N7O14P2, charge -2, SMILES NC(=O)C1=CN([C@@H]2O[C@H](COP(=O)([O-])OP(=O)([O-])OC[C@H]3O[C@@H](N4C=NC5=C4N=CN=C5N)[C@H](O)[C@@H]3O)[C@@H](O)[C@H]2O)C=CC1
- acetyl-CoA (MNXM1104266; chebi:57288), C23H34N7O17P3S, charge -4, SMILES CC(=O)SCCNC(=O)CCNC(=O)[C@H](O)C(C)(C)COP(=O)([O-])OP(=O)([O-])OC[C@H]1O[C@@H](N2C=NC3=C2N=CN=C3N)[C@H](O)[C@@H]1OP(=O)([O-])[O-]
- CO2 (MNXM13; chebi:16526), CO2, charge 0, SMILES O=C=O
- pyruvate (MNXM23; chebi:15361), C3H3O3, charge -1, SMILES CC(=O)C(=O)[O-]
- CoA (MNXM727276; chebi:57287), C21H32N7O16P3S, charge -4, SMILES CC(C)(COP(=O)([O-])OP(=O)([O-])OC[C@H]1O[C@@H](N2C=NC3=C2N=CN=C3N)[C@H](O)[C@@H]1OP(=O)([O-])[O-])[C@@H](O)C(=O)NCCC(=O)NCCS
- NAD(+) (MNXM8; chebi:57540), C21H26N7O14P2, charge -1, SMILES NC(=O)C1=CC=C[N+]([C@@H]2O[C@H](COP(=O)([O-])OP(=O)([O-])OC[C@H]3O[C@@H](N4C=NC5=C4N=CN=C5N)[C@H](O)[C@@H]3O)[C@@H](O)[C@H]2O)=C1

The same reaction in each source database:
- ModelSEED rxn30753 (PyrDH): NAD [inside] + CoA [inside] + Pyruvate [outside] = NADH [inside] + CO2 [outside] + Acetyl-CoA [inside]
